# ergosteryl-3beta-O-L-aspartate synthase
EC 2.3.2.37
Class: Transferases > Acyltransferases > Aminoacyltransferases
Systematic name: L-aspartyl-tRNAAsp:ergosterol-3beta-O-L-aspartyltransferase
Also called: ErdS

## Reaction
L-aspartyl-tRNAAsp + ergosterol = tRNAAsp + 1-(ergostan-3beta-yl)-L-aspartate

## Reactions in KEGG
L-Aspartyl-tRNA(Asp) + Ergosterol <=> tRNA(Asp) + Ergosteryl-3beta-O-L-aspartate (R13187)

## Substrates
L-aspartyl-tRNA(Asp); ergosterol

## Products
tRNA(Asp); 1-(ergostan-3beta-yl)-L-aspartate

## Comment
The enzyme, detected in fungal species that belong to the Ascomycota and Basidiomycota phyla and characterized from Aspergillus fumigatus, is bifunctional. The AspRS domain catalyses the transfer of L-aspartate to tRNAAsp (EC 6.1.1.12), while the second domain carries out the transfer of L-aspartate to the 3beta-hydroxyl of ergosterol.

## Orthologs
ergosteryl-3beta-O-L-aspartate synthase (ERDS, K24278)

## History
EC 2.3.2.37 created 2023

## References
Yakobov N et al. RNA-dependent sterol aspartylation in fungi. Proc Natl Acad Sci U S A 117:14948-14957 (2020) PMID:32541034
